Curated chemical-gene interactions, Comparative Toxicogenomics Database
Organism: Oryctolagus cuniculus

The compound results in increased expression of mRNA:
- CRCP, VIPR1 (PMID 15127121)
- BRS3 (PMID 16426703)

The compound results in increased expression of protein:
- CALCA, VIP (PMID 15127121)

Interactions in context:
- [Oxygen co-treated with the compound] results in increased activity of CAT protein (PMID 20017603)

Effects on cell and tissue processes:
- [Oxygen co-treated with the compound] affects detection of oxidative stress, in Blood (PMID 20017603)
- [[Oxygen co-treated with the compound] affects detection of oxidative stress] which results in increased abundance of Hydrogen Peroxide, in Blood (PMID 20017603)
- [Oxygen co-treated with the compound] results in decreased glutathione peroxidase activity, in Blood (PMID 20017603)
- [Oxygen co-treated with the compound] results in increased glutathione transferase activity, in Blood (PMID 20017603)
- [Oxygen co-treated with the compound] results in increased lipid oxidation, in Blood (PMID 20017603)
- [[Oxygen co-treated with the compound] results in increased lipid oxidation] which results in increased abundance of Thiobarbituric Acid Reactive Substances, in Blood (PMID 20017603)
- [Oxygen co-treated with the compound] results in increased superoxide dismutase activity, in Blood (PMID 20017603)

Compound: Ozone (MeSH D010126)
